disorazole Z1, disorazole Z2, disorazole Z3, disorazole Z4 and 6 more biosynthetic gene cluster from Sorangium cellulosum So ce1875 (MIBiG BGC0002940)

Organism: Sorangium cellulosum So ce1875 (NCBI taxon 56)
Biosynthetic class: NRPS, Type VI; PKS, Type I
Locus: OQ408282.1, positions 11029-58780. Evidence linking the locus to the compound: Heterologous expression [doi:10.1128/spectrum.00730-23]
Annotation: completeness complete, quality high, entry pending.

Compounds
- disorazole Z1: C40H46N2O12, 746.3050 Da; class Macrocyclic polyketide; SMILES C[C@@]([C@@H](O)/C=C/C)(C(OC)=O)[C@@H](OC(C1=COC(/C=C/C=C/C=C\C[C@@H]([C@@](C)(C(OC)=O)[C@@H](O)/C=C/C)OC2=O)=N1)=O)C/C=C\C=C\C=C\C3=NC2=CO3; bioactivity: cytotoxic at 0.07 nanomolar; structure evidence: NMR [doi:10.1128/spectrum.00730-23]
- disorazole Z2: C40H46N2O12, 746.3050 Da; class Macrocyclic polyketide; SMILES C[C@@]([C@@H](O)/C=C/C)(C(OC)=O)[C@@H](OC(C1=COC(/C=C/C=C/C=C\C[C@@H]([C@@](C)(C(OC)=O)[C@@H](O)/C=C/C)OC2=O)=N1)=O)C/C=C/C=C\C=C\C3=NC2=CO3; structure evidence: NMR [doi:10.1128/spectrum.00730-23]
- disorazole Z3: C40H46N2O12, 746.3050 Da; class Macrocyclic polyketide; SMILES O=C(C1=COC(/C=C/C=C/C=C/C[C@H](OC2=O)[C@@](C)(C(OC)=O)[C@@H](O)/C=C/C)=N1)O[C@H]([C@@](C)(C(OC)=O)[C@@H](O)/C=C/C)C/C=C\C=C\C=C\C3=NC2=CO3; structure evidence: NMR [doi:10.1128/spectrum.00730-23]
- disorazole Z4: C40H46N2O13, 762.2999 Da; class Macrocyclic polyketide; SMILES C[C@@]([C@@H](O)/C=C/C)(C(OC)=O)[C@@H](OC(C1=COC(/C=C/C=C/C=C\C[C@@H]([C@@](C)(C(OC)=O)[C@@H](O)/C=C/C)OC2=O)=N1)=O)C/C=C\[C@@](O3)([H])[C@]3([H])/C=C/C4=NC2=CO4; structure evidence: NMR [doi:10.1128/spectrum.00730-23]
- disorazole Z5: C40H46N2O13, 762.2999 Da; class Macrocyclic polyketide; SMILES C[C@@]([C@@H](O)/C=C/C)(C(OC)=O)[C@@H](OC(C1=COC(/C=C/C=C/C=C\C[C@@H]([C@@](C)(C(OC)=O)[C@@H](O)/C=C/C)OC2=O)=N1)=O)C[C@@](O3)([H])[C@@]3([H])/C=C/C=C/C4=NC2=CO4; structure evidence: NMR [doi:10.1128/spectrum.00730-23]
- disorazole Z6: C40H46N2O13, 762.2999 Da; class Macrocyclic polyketide; SMILES C[C@@]([C@@H](O)[C@]1([H])[C@]([H])(O1)C)(C(OC)=O)[C@@H](OC(C2=COC(/C=C/C=C/C=C\C[C@@H]([C@@](C)(C(OC)=O)[C@@H](O)/C=C/C)OC3=O)=N2)=O)C/C=C\C=C\C=C\C4=NC3=CO4; structure evidence: NMR [doi:10.1128/spectrum.00730-23]
- disorazole Z7: C40H46N2O13, 762.2999 Da; class Macrocyclic polyketide; SMILES C[C@@]([C@@H](O)/C=C/CO)(C(OC)=O)[C@@H](OC(C1=COC(/C=C/C=C/C=C\C[C@@H]([C@@](C)(C(OC)=O)[C@@H](O)/C=C/C)OC2=O)=N1)=O)C/C=C\C=C\C=C\C3=NC2=CO3; structure evidence: NMR [doi:10.1128/spectrum.00730-23]
- disorazole Z8: C39H44N2O12, 732.2894 Da; class Macrocyclic polyketide; SMILES C[C@@]([C@@H](O)/C=C/C)(C(O)=O)[C@@H](OC(C1=COC(/C=C/C=C/C=C\C[C@@H]([C@@](C)(C(OC)=O)[C@@H](O)/C=C/C)OC2=O)=N1)=O)C/C=C\C=C\C=C\C3=NC2=CO3; structure evidence: NMR [doi:10.1128/spectrum.00730-23]
- disorazole Z9: C38H44N2O11, 704.2945 Da; class Macrocyclic polyketide; SMILES C[C@@]([C@@H](O)/C=C/C)(C(O)=O)[C@@H](OC(C1=COC(/C=C/C=C/C=C\C[C@@H]([C@@](C)(CO)[C@@H](O)/C=C/C)OC2=O)=N1)=O)C/C=C\C=C\C=C\C3=NC2=CO3; structure evidence: NMR [doi:10.1128/spectrum.00730-23]
- disorazole Z10: C38H44N2O10, 688.2995 Da; class Macrocyclic polyketide; SMILES CC([C@@H](O)/C=C/C)(C)[C@@H](OC(C1=COC(/C=C/C=C/C=C\C[C@@H]([C@@](C)(C(O)=O)[C@@H](O)/C=C/C)OC2=O)=N1)=O)C/C=C\C=C\C=C\C3=NC2=CO3; structure evidence: NMR [doi:10.1128/spectrum.00730-23]

Genes, in cluster order
- disA427 (WIF20037.1): DisA427. predicted role: biosynthetic; domain order PKS_KS(Trans-AT-KS) - PKS_DH2 - PKS_KR - PKS_PP - PKS_KS(Trans-AT-KS) - Trans-AT_docking - PKS_KR - cMT - ACP - PKS_PP - PKS_KS(Trans-AT-KS) - Trans-AT_docking - PKS_KR - PP-binding - PKS_KS(Trans-AT-KS) - Trans-AT_docking - PKS_DH2
- disB427 (WIF20038.1): DisB427. predicted role: biosynthetic; domain order PKS_KR - PKS_PP - PKS_KS(Trans-AT-KS) - Trans-AT_docking - PKS_DH2 - PKS_KR - PKS_PP - PKS_KS(Trans-AT-KS) - PP-binding - Trans-AT_docking - PKS_DH2 - PKS_KR - PP-binding - PKS_KS(Trans-AT-KS) - Trans-AT_docking - PKS_PP
- disC427 (WIF20039.1): DisC427. predicted role: biosynthetic; domain order Heterocyclization - Heterocyclization - AMP-binding - PP-binding - PKS_KS(Trans-AT-KS) - PKS_DHt - PKS_PP - PKS_KS(Trans-AT-KS) - Trans-AT_docking - PP-binding - Thioesterase
- disE427 (WIF20040.1): DisE427
- disD427 (WIF20041.1): DisD427. predicted role: biosynthetic; domain order PKS_AT
- disF427 (WIF20042.1): DisF427. predicted role: biosynthetic, additional; domain order oMT

References: doi:10.1128/spectrum.00730-23